MNXR112206: side chain-elongation

Reaction: L-phenylalanine (MNXM741664) = L-homophenylalanine (MNXM7479)
Not balanced or not checked.

The same reaction in each source database:
- KEGG R08690 (side chain-elongation): L-Phenylalanine <=> L-Homophenylalanine
- ModelSEED rxn14188 (side chain-elongation; R08690): L-Phenylalanine = L-Homophenylalanine
